Pathway figure: Therapeutic effects of isosteviol sodium on non-alcoholic fatty liver disease by regulating autophagy via Sirt1/AMPK pathway
Paper: Therapeutic effects of isosteviol sodium on non-alcoholic fatty liver disease by regulating autophagy via Sirt1/AMPK pathway. Ying Mei, et al. Sci Rep. 2022;12:12857. PMC9329321, F10

Caption: Mechanistic illustration of the effect of STVNa on FFA-induced NAFLD. STVNa increased SIRT1 expression, thus promoting lipid metabolism and inhibiting cellular ROS overload. In addition, STVNa reduced P62 expression, thereby inducing autophagy activation. Small lipid droplets are engulfed by LC3-II positive membranes, indicating that autophagy can degrade lipid droplets. Lipid cargoes are delivered to lysosomes for degradation by acid hydrolases. FFAs are transported into the cytosol and undergo mitochondrial β-oxidation for energy supply. These two mechanisms work together to reduce fat, thus improving NAFLD.
